Methylergonovine
Homo sapiens, Comparative Toxicogenomics Database, MeSH D008755

Interactions in context:
- Methylergonovine binds to and results in increased activity of HTR2B protein (PMID 11104741)
